Automatic matches of the figure's words to Homo sapiens gene names (unchecked): GABRR1, GABRP, GABRA1, GABRA2, GABRA3, GABRG3, GABRA5, GABRA6, GABRB1, GABRA4, GABRR3, PTEN, RHOA, ROCK1, ROCK2, GABRR2, GABRQ, JAK3, GABRB2, GABRB3, GABRE, GABRG1, GABRG2, NGFR, STAT5A, STAT5B, STAT6, STAT1, STAT2, GABRD, JAK1, JAK2, TYK2, STAT3, STAT4

Caption: ProBDNF negatively regulates GABAAR expression. Activation of p75NTR by proBDNF impairs GABAARs through two distinct pathways: (1) a RhoA/ROCK/PTEN pathway that decreases the phosphorylation levels of GABAARs and thus triggers endocytosis and degradation of internalized receptors; and (2) a JAK2/STAT3/ICER pathway that leads to the repression of GABAAR synthesis.
Paper: Pro-Brain-Derived Neurotrophic Factor Inhibits GABAergic Neurotransmission by Activating Endocytosis and Repression of GABAA Receptors. Baptiste Riffault, et al. J Neurosci. 2014 Oct 1;34(40):13516-13534. PMC6608319, Figure 9
Pathway figure: ProBDNF negatively regulates GABAAR expression
